Inhibition, sodium channel leads to Decreased, Sodium conductance 1
Key event relationship 585, AOP-Wiki
Upstream event: Inhibition, sodium channel
Downstream event: Decreased, Sodium conductance 1

Part of:
- Sodium channel inhibition leading to reduced survival (AOP 91)
- sodium channel inhibition leading to increased predation (AOP 93)
- Sodium channel inhibition leading to congenital malformations (AOP 94)